Reaction: L-lysine (MNXM1364268) [side 1] + Na(+) (MNXM27) [side 1] = L-lysine (MNXM1364268) [side 2] + Na(+) (MNXM27) [side 2]
Mass and charge balanced. Transport between compartments.

The same reaction in each source database:
- BiGG: L-Lysine [cytosol] + Sodium [cytosol] = L-Lysine [extracellular] + Sodium [extracellular]
- VMH: Sodium [extracellular] + L-lysine [extracellular] => Sodium [cytosol] + L-lysine [cytosol]

Names: L-lysine transport in via sodium symport

Source identifiers: BiGG LYSt4, VMH LYSt4
MetaNetX MNXR101268
